# RAF1 mutation
KEGG variant 5894v1, Homo sapiens
Type: Gain of function
Gene: RAF1  Raf-1 proto-oncogene, serine/threonine kinase

Variations
  mutations; OmimVar: 164760

Networks
  MAPK signaling (nt06526)

Diseases
  Noonan syndrome (H01738)
  Leopard syndrome (H01984)

References
  Tartaglia M et al. The molecular genetics of RASopathies: An update on novel disease genes and new disorders. Am J Med Genet C Semin Med Genet 190:425-439 (2022) doi:10.1002/ajmg.c.32012
